# vitamin D3 24-hydroxylase
EC 1.14.15.16
Class: Oxidoreductases > Acting on paired donors, with incorporation or reduction of molecular oxygen > With reduced iron-sulfur protein as one donor, and incorporation of one atom of oxygen into the other donor
Systematic name: calcitriol,adrenodoxin:oxygen oxidoreductase (24-hydroxylating)
Also called: CYP24A1

Reaction:
* (1) calcitriol + 2 reduced adrenodoxin + 2 H+ + O2 = calcitetrol + 2 oxidized adrenodoxin + H2O
* (2) calcidiol + 2 reduced adrenodoxin + 2 H+ + O2 = secalciferol + 2 oxidized adrenodoxin + H2O

Reactions in KEGG:
* Calcitriol + 2 Reduced adrenal ferredoxin + 2 H+ + Oxygen <=> Calcitetrol + 2 Oxidized adrenal ferredoxin + H2O (R09515)
* Calcidiol + 2 Reduced adrenal ferredoxin + 2 H+ + Oxygen <=> Secalciferol + 2 Oxidized adrenal ferredoxin + H2O (R09516)

Substrates:
* calcitriol; reduced adrenodoxin; H+; O2; calcidiol

Products:
* calcitetrol; oxidized adrenodoxin; H2O; secalciferol

Pathways:
* Steroid biosynthesis (map00100)
* Metabolic pathways (map01100)

Comment:
* This mitochondrial cytochrome P-450 enzyme requires adrenodoxin. The enzyme can perform up to 6 rounds of hydroxylation of the substrate calcitriol leading to calcitroic acid. The human enzyme also shows 23-hydroxylating activity leading to 1,25 dihydroxyvitamin D3-26,23-lactone as end product while the mouse and rat enzymes do not. The initial source of the electrons is NADPH, which transfers the electrons to the adrenodoxin via EC 1.18.1.6, adrenodoxin-NADP+ reductase.

Orthologs:
* vitamin D3 24-hydroxylase (CYP24A1, K07436): human CYP24A1

History:
* EC 1.14.15.16 created 2011 as EC 1.14.13.126, transferred 2016 to EC 1.14.15.16

References:
* Masuda S et al. Evidence for the activation of 1alpha-hydroxyvitamin D2 by 25-hydroxyvitamin D-24-hydroxylase: delineation of pathways involving 1alpha,24-dihydroxyvitamin D2 and 1alpha,25-dihydroxyvitamin D2. Biochim Biophys Acta 1761:221-34 (2006) PMID:16516540
* Hamamoto H et al. Structure-function analysis of vitamin D 24-hydroxylase (CYP24A1) by site-directed mutagenesis: amino acid residues responsible for species-based difference of CYP24A1 between humans and rats. Mol Pharmacol 70:120-8 (2006) PMID:16617161
* Sakaki T et al. Metabolism of vitamin D3 by cytochromes P450. Front Biosci 10:119-34 (2005) PMID:15574355
* Prosser DE et al. Single A326G mutation converts human CYP24A1 from 25-OH-D3-24-hydroxylase into -23-hydroxylase, generating 1alpha,25-(OH)2D3-26,23-lactone. Proc Natl Acad Sci U S A 104:12673-8 (2007) PMID:17646648
* Kusudo T et al. Metabolism of A-ring diastereomers of 1alpha,25-dihydroxyvitamin D3 by CYP24A1. Biochem Biophys Res Commun 321:774-82 (2004) PMID:15358094
* Sawada N et al. Novel metabolism of 1 alpha,25-dihydroxyvitamin D3 with C24-C25 bond cleavage catalyzed by human CYP24A1. Biochemistry 43:4530-7 (2004) PMID:15078099
* Prosser DE and Jones G. Enzymes involved in the activation and inactivation of vitamin D. Trends Biochem Sci 29:664-73 (2004) PMID:15544953
